Reaction catalysed:
- L-phenylalanine + acetyl-CoA = N-acetyl-L-phenylalanine + CoA + H(+)
Rhea reactions: L-phenylalanine + acetyl-CoA = N-acetyl-L-phenylalanine + CoA + H(+) (RHEA:17801)

Swiss-Prot proteins (1 in 1 organisms):
- Escherichia coli (strain K12): aaaT (P46854)

This is EC 2.3.1.53, phenylalanine N-acetyltransferase.
Class: Transferases (EC 2.-.-.-) > Acyltransferases (EC 2.3.-.-) > Transferring groups other than amino-acyl groups (EC 2.3.1.-)
Comments:
- Also acts, more slowly, on L-histidine and L-alanine.
